MFS transporter, DHA2 family, metal-tetracycline-proton antiporter
KEGG ortholog K08168
Symbol: tetB

Modules:
* Tetracycline resistance, efflux pump Tet38 (M00704)

Functional classification:
* KEGG Orthology (KO) > Brite Hierarchies > Protein families: signaling and cellular processes > Transporters
* KEGG Orthology (KO) > Brite Hierarchies > Protein families: signaling and cellular processes > Antimicrobial resistance genes
* Transporters > Major facilitator superfamily (MFS) > Drug transporters > Drug:H+ antiporter-2 (14 spanner) (DHA2) family
* Antimicrobial resistance genes > Gene variants > Tetracycline resistance genes > Transporters
* Antimicrobial resistance genes > Gene sets > Vancomycin resistance modules > Tetracycline resistance, efflux pump Tet38

Genes in model organisms:
* Bacillus subtilis subsp. subtilis 168: tetB

Cross-references:
* COG: COG0477
* TC: 2.A.1.3.6 2.A.1.3.16 2.A.1.3.22
